Reaction: acetamide amidohydrolase
KEGG reaction R00321

Equation:
Acetamide + H2O <=> Acetate + Ammonia

Compounds:
- H2O (C00001, H2O)
- Ammonia (C00014, NH3)
- Acetate (C00033, C2H4O2)
- Acetamide (C06244, C2H5NO)

Substrate-product pairs:
- Acetate / Acetamide (RC01313)

Enzymes:
- amidase (EC 3.5.1.4)

Cross-references:
- RHEA: 45051
